Ornithine carbamoyltransferase (gene ARGF, UniProt O86408, HMDBP12575); also called OTCase

Organism: Neisseria pharyngis
EC: 2.1.3.3
Specific function: Reversibly catalyzes the transfer of the carbamoyl group from carbamoyl phosphate (CP) to the N(epsilon) atom of ornithine (ORN) to produce L-citrulline.
Domains: OTCace (PF00185), OTCace_N (PF02729)

Pathways
L-arginine biosynthesis

Associated metabolites
Carbamoyl

Gene Ontology
Biological process: arginine biosynthetic process
Cellular component: cytoplasm
Molecular function: amino acid binding; ornithine carbamoyltransferase activity

References
PMID 10368955